Organism: Arabidopsis thaliana
Source: AraCyc 15.0

Steps:
1. fumarate + H2O => (S)-malate (EC 4.2.1.2)
   enzyme: fumarase, encoded by FUM2 (AT5G50950.1); evidence: experimental, PMID 20202172
   enzyme: fumarate hydratase, encoded by FUM1 (AT2G47510.1); located in mitochondrion; evidence: computational
   follows step 9
2. (S)-malate + NAD+ <=> H+ + oxaloacetate + NADH (EC 1.1.1.37)
   enzyme: malate dehydrogenase, encoded by PMDH2 (AT5G09660.4), PMDH1 (AT2G22780.1); located in peroxisome; evidence: computational
   enzyme: malate dehydrogenase, encoded by c-NAD-MDH1 (AT1G04410.1), c-NAD-MDH3 (AT5G56720.1), c-NAD-MDH2 (AT5G43330.1), AT3G53910.1; evidence: computational
   enzyme: malate dehydrogenase, encoded by PMDH1 (AT2G22780.1); located in peroxisome; evidence: computational, experimental, PMID 17376163
   enzyme: malate dehydrogenase (NAD), gene not recorded; evidence: experimental, PMID 9774405. Note: A NAD-MDH activity was detected in chloroplasts purified from either spinach or Arabidopsis [PMID 9774405]. The enzyme activity was not regulated by redox, i.e. incubation with dithiothreitol.
   enzyme: malate dehydrogenase (NAD), encoded by pNAD-MDH (AT3G47520.1); located in chloroplast; evidence: experimental, PMID 9774405. Note: A NAD-MDH activity was detected in chloroplasts purified from either spinach or Arabidopsis [PMID 9774405]. The enzyme activity was not regulated by redox, i.e. incubation with dithiothreitol. A cDNA clone of the Arabidopsis enzyme was isolated.
   enzyme: malate dehydrogenase, encoded by mMDH1 (AT1G53240.1), mMDH2 (AT3G15020.1); located in mitochondrion; evidence: computational
   enzyme: malate dehydrogenase, encoded by mMDH1 (AT1G53240.1); located in mitochondrion; evidence: experimental, PMID 9774405, 20876337
   enzyme: malate dehydrogenase, encoded by cyMDH; Km oxaloacetate 3230 µM, NADH 390 µM; kcat oxaloacetate 2027 /s; evidence: experimental, PMID 15388227. Note: A cDNA of a wheat cytosolic malate dehydrogenase was isolated and expressed in E.coli. The recombinant enzyme was then purified and characterized. The calculated Kcat/Km indicated that the forward reaction (malate oxidation, OAA synthesis) in the cytosol is very low, about 28-fold lower than the reverse reaction (OAA reduction, malate synthesis) [PMID 15388227].  The enzyme activity was NAD+/NADH-specific. No detected activity was observed when either NADP+ or NADPH was added [PMID 15388227].
   enzyme: AT2G22780.1, encoded by PMDH1 (AT2G22780.1); located in peroxisome; evidence: computational
   enzyme: malate dehydrogenase, encoded by mMDH2 (AT3G15020.1); located in mitochondrion; evidence: computational, experimental, PMID 20876337
   enzyme: malate dehydrogenase, encoded by pNAD-MDH (AT3G47520.1); located in chloroplast; evidence: computational, experimental, PMID 9774405
   enzyme: malate dehydrogenase, encoded by PMDH2 (AT5G09660.4); located in peroxisome; evidence: experimental, PMID 17376163, 9774405
   enzyme: malate dehydrogenase, gene not recorded; evidence: experimental, PMID 11773530. Note: When adding malate into purified wheat mitochondria, an efflux of oxaloacetate was observed indicating of malate oxidation by a mitochondrial MDH [PMID 11773530].
   enzyme: malate dehydrogenase (NAD), encoded by cMDH; Km oxaloacetate 421 µM, NADH 37 µM, NAD+ 363 µM, (S)-malate 3710 µM; evidence: experimental, PMID 9721676. Note: Little information on plant cytosolic MDH is known. cDNA of a cytosolic MDH was isolated from alfafa. The cDNA was expressed in E. coli and the recombinant protein purified and assayed [PMID 9721676]. The enzyme specificity constant (Kcat/Km) was calculated for the forward and reverse reactions and indicated a 5-fold higher specificity for malate synthesis. This is different from the wheat cytosolic MDH which was indicated to have a 28-fold higher specificity for malate synthesis [PMID 15388227].
   enzyme: AT3G47520.1, encoded by pNAD-MDH (AT3G47520.1); located in chloroplast; evidence: computational
   enzyme: AT5G09660.4, encoded by PMDH2 (AT5G09660.4); located in peroxisome; evidence: computational
   enzyme: AT3G53910.1, encoded by AT3G53910.1; evidence: computational
   enzyme: malate dehydrogenase, encoded by pNAD-MDH (AT3G47520.1); located in chloroplast; evidence: computational
3. oxaloacetate + acetyl-CoA + H2O => H+ + citrate + coenzyme A (EC 2.3.3.16, 2.3.3.1)
   enzyme: citrate synthase, encoded by AT2G42790.1, AT3G58750.1; located in peroxisome; evidence: computational, experimental, PMID 15923350
   enzyme: citrate synthase, encoded by AT3G60100.2; evidence: computational
   enzyme: citrate synthase, encoded by AT2G44350.2; located in mitochondrion; evidence: experimental, PMID 10427772
   enzyme: AT2G11270.1, encoded by AT2G11270.1; evidence: computational
   enzyme: citrate (Si)-synthase, encoded by AT3G58740.1; evidence: computational
4. citrate <=> cis-aconitate + H2O (EC 4.2.1.3)
   enzyme: aconitase, encoded by ACO1 (AT4G35830.1), ACO2 (AT4G26970.1), ACO3 (AT2G05710.1); evidence: computational, experimental, PMID 17013749
   enzyme: aconitate hydratase, encoded by AT5G54950.1; evidence: computational
5. cis-aconitate + H2O <=> D-threo-isocitrate (EC 4.2.1.3)
   enzyme: aconitase, encoded by ACO2 (AT4G26970.1), ACO1 (AT4G35830.1); evidence: experimental, PMID 17013749
   enzyme: aconitate hydratase, encoded by AT5G54950.1; evidence: computational
   enzyme: aconitase, encoded by ACO3 (AT2G05710.1); evidence: computational, experimental, PMID 17013749
6. NAD+ + D-threo-isocitrate => NADH + CO2 + 2-oxoglutarate (EC 1.1.1.286, 1.1.1.41)
   enzyme: NAD+-dependent isocitrate dehydrogenase regulatory subunit, encoded by IDH-II (AT2G17130.1), IDH-I (AT4G35260.1); located in mitochondrion; evidence: computational, experimental, PMID 17468208, 16527867
   enzyme: NAD+-dependent isocitrate dehydrogenase catalytic subunit, encoded by IDH-V (AT5G03290.1); located in mitochondrion; evidence: computational, experimental, PMID 17468208, 16527867
   enzyme: NAD+-dependent isocitrate dehydrogenase regulatory subunit, encoded by IDH-III (AT4G35650.1); located in mitochondrion; evidence: computational, experimental, PMID 16527867
   enzyme: NAD+-dependent isocitrate dehydrogenase catalytic subunit, encoded by IDH-VI (AT3G09810.1); located in mitochondrion; evidence: computational, experimental, PMID 16527867
   enzyme: isocitrate dehydrogenase (NAD+), encoded by AT1G32480.1; evidence: computational
   enzyme: NAD+-dependent isocitrate dehydrogenase, encoded by IDH-V (AT5G03290.1) + IDH-II (AT2G17130.1); located in mitochondrion; evidence: experimental, PMID 16527867
7. 2-oxoglutarate + coenzyme A + NAD+ => succinyl-CoA + CO2 + NADH (EC 1.2.1.105)
   no enzyme is linked to this step in the database
8. succinyl-CoA + ADP + phosphate <=> succinate + coenzyme A + ATP (EC 6.2.1.5)
   enzyme: succinate-CoA ligase (ADP-forming), encoded by AT5G23250.1, AT5G08300.1, AT2G20420.1; evidence: computational
9. an electron-transfer quinone + succinate [in] => an electron-transfer quinol + fumarate [in] (EC 1.3.5.1)
   enzyme: AT2G46390.1, encoded by SDH8 (AT2G46390.1); located in mitochondrial membrane; evidence: computational
   enzyme: AT1G47420.1, encoded by SDH5 (AT1G47420.1); located in mitochondrial membrane; evidence: computational
   enzyme: succinate dehydrogenase, encoded by SDH2-3 (AT5G65165.1), SDH1-2 (AT2G18450.1), SDH2-1 (AT3G27380.1)
   enzyme: AT5G66760.1, encoded by SDH1-1 (AT5G66760.1); evidence: computational
   enzyme: AT3G47833.1, encoded by SDH7A (AT3G47833.1); located in mitochondrial membrane; evidence: computational
   enzyme: AT2G46505.1, encoded by SDH4 (AT2G46505.1); evidence: computational
   enzyme: AT5G40650.1, encoded by SDH2-2 (AT5G40650.1); evidence: computational
   enzyme: complex II subunit 3-1, encoded by SDH3-1 (AT5G09600.1)
   enzyme: succinate dehydrogenase, encoded by SDH1-1 (AT5G66760.1) + SDH2-2 (AT5G40650.1) + SDH3-2 (AT4G32210.1) + SDH4 (AT2G46505.1) + SDH5 (AT1G47420.1) + SDH6 (AT1G08480.1) + SDH7A (AT3G47833.1) + SDH8 (AT2G46390.1); activated by an ubiquinol, ATP; inhibited by oxaloacetate, thenoyl trifluoro acetone; located in mitochondrial inner membrane; evidence: experimental, PMID 12374303
   enzyme: AT1G08480.1, encoded by SDH6 (AT1G08480.1); located in mitochondrial membrane; evidence: computational
   enzyme: succinate dehydrogenase (ubiquinone), encoded by SDH7B (AT5G62575.2); located in mitochondrial inner membrane; evidence: computational

Genes (44): FUM2, FUM1, PMDH2, c-NAD-MDH1, PMDH1, c-NAD-MDH3, MDH, mMDH1, cyMDH, c-NAD-MDH2, mMDH2, AT3G53910, cMDH, CSY3, CSY5, ATCS, AT2G11270, CSY2, CSY1, ACO1, ACO2, AT5G54950, ACO3, IDH2, IDH-V, IDH-III, IDH-VI, IDH1, IDH-IV, AT5G23250, AT5G08300, AT2G20420, SDH8, SDH5, SDH2-3, SDH1-1, SDH7, SDH1-2, SDH4, SDH2-2, SDH3-1, SDH3-2, SDH6, SDH2-1

The pathway described above is: TCA cycle II (plants and fungi)

Identifier: PWY-5690
Synonyms: TCA cycle -- aerobic respiration; tricarboxylic acid cycle; citric acid cycle; Szent-Gyorgyi-Krebs cycle; Krebs cycle
Pathway class: TCA cycle
Evidence: experimental
References: PMID 15923350, 9774405

Summary:
General Background

The TCA pathway is a catabolic pathway of aerobic respiration. It generates energy and reducing power. Respiration is an ATP-generating process in which compounds act as electron donors through a chain of electron transfer to electron acceptors. Aerobic respiration uses oxygen as the final acceptor. Anaerobic respiration uses several organic compounds as acceptors such as fumarate, nitrate and hydrogen. During the chain of electron transfer, protons (H+) are transported outside the cytoplasmic membrane, generating a proton motive force (PMF). Upon passage of protons back into the cytoplasm, the PMF energy is captured as ATP, catalyzed by a multisubunit ATPase [PMID 15134745].

 About this pathway One of the main differences between the eukaryotic TCA cycle (described in this pathway) and the prokaryotic TCA cycle I (prokaryotic) is that the later contains an alternative route between (S)-malate and oxaloacetate, catalyzed by the enzyme malate:quinone oxidoreductase (EC 1.1.99.16). That enzyme is found in some bacteria, but is absence from most eukaryotes, in which the reaction is catalyzed only by the mitochondrial malate dehydrogenase (EC 1.1.1.37).

Another difference concerns the enzyme isocitrate dehydrogenase. Prokaryotes possess only an isocitrate dehydrogenase (NADP-dependent) form, which supports both respiration via the TCA cycle and glutamate biosynthesis for anabolic reactions. Eukaryotes, on the other hand, have two types of the enzyme - NADP-dependent forms (EC 1.1.1.42) and NAD-dependent forms (EC 1.1.1.41). It has been shown that the NADP-dependent enzymes are involved primarily in glutamate biosynthesis, while the NAD-dependent enzymes are involved in respiration [PMID 2198251].
